CCDC88C (coiled-coil and HOOK domain protein 88C)
Homo sapiens, PhosphoSitePlus regulatory sites

Protein type: Inhibitor
UniProt: Q9P219

Modified sites with a known effect (1):
- Y2025 phosphorylation: PQTVWYEyGCV____ | function: molecular association, regulation | protein binding: DVL1 (disrupted) | PMID 29487190
